Ortholog: leucine-rich repeat and fibronectin type-III domain-containing protein 3
KEGG ortholog K16356
Symbol: LRFN3, SALM4

[Functional classification]
* KEGG Orthology (KO) > Brite Hierarchies > Protein families: signaling and cellular processes > Cell adhesion molecules
* KEGG Orthology (KO) > Brite Hierarchies > Protein families: signaling and cellular processes > Domain-containing proteins not elsewhere classified
* Cell adhesion molecules > Immunoglobulin superfamily > SALM family
* Domain-containing proteins not elsewhere classified > Fibronectin (FN) domain-containing proteins > Fibronectin type III domain-containing proteins

[Genes in model organisms]
* Homo sapiens (human): LRFN3
* Mus musculus (house mouse): Lrfn3
* Rattus norvegicus (rat): Lrfn3

[References]
* Wang CY et al. A novel family of adhesion-like molecules that interacts with the NMDA receptor. J Neurosci 26:2174-83 (2006) doi:10.1523/JNEUROSCI.3799-05.2006
